Pathway figure: Understanding of Immune Escape Mechanisms and Advances in Cancer Immunotherapy
Paper: Understanding of Immune Escape Mechanisms and Advances in Cancer Immunotherapy. Nasrin Aktar, et al. J Oncol. 2022;2022:8901326. PMC8989557, F4

Caption: Mechanism of combination immunotherapy in the treatment of immune “cold” tumors. (a) Microenvironment of an immune “cold” tumor before immunotherapy: less inflammatory cell infiltration and less lethal. (b) Changes of the TME after the combination of DCs tumor vaccine and ICIs inhibitor in the treatment of immune “cold” tumors: DCs tumor vaccine can enhance T cell infiltration, and PD-1/PD-L1 inhibitors can block the activation of PD-1/PD-L1 pathway and prevent T cell inactivation.
